MNXR193144: reaction in the MetaNetX namespace

Reaction: 2 an oxidized cytochrome cm552 [side 1] + a ubiquinol [side 2] = 2 a reduced cytochrome cm552 [side 1] + a ubiquinone [side 2]
Not balanced or not checked. Transport between compartments.
Compounds:
- an oxidized cytochrome cm552 (MNXM1136139; metacycM:Cytochromes-Cm552-Ox)
- a ubiquinol (MNXM732273; metacycM:Ubiquinols), C14H19O4*, charge 0, SMILES [*]C/C(C)=C/CC1=C(C)C(O)=C(OC)C(OC)=C1O
- a reduced cytochrome cm552 (MNXM1136140; metacycM:Cytochromes-Cm552-Red)
- a ubiquinone (MNXM731778; metacycM:Ubiquinones), C14H17O4*, charge 0, SMILES [*]C/C(C)=C/CC1=C(C)C(=O)C(OC)=C(OC)C1=O

The same reaction in each source database:
- MetaCyc RXN-21454: 2 an oxidized cytochrome cm552 [outside] + a ubiquinol [inside] <= 2 a reduced cytochrome cm552 [outside] + a ubiquinone [inside] + 2 H+ [inside]
